Text mining of the figure suggests these Homo sapiens genes: HDAC6, H1-0, H1-1, H1-2, H1-3, H1-4, H1-5, H1-6, H1-7, H1-8, H1-10, H2AB1, H2AJ, H2AZ2, H2AX, MACROH2A1, MACROH2A2, H2AZ1, H2AC1, H2AC6, H2AC7, H2AC12, H2AC14, H2AC21, H2AC20, H2AC25, H2BC1, H2BC3, H2BC5, H2BC9, H2BC11, H2BC12, H2BC13, H2BC14, H2BC15, H2BC17, H2BC18, H2BC19P, H2BC20P, H2BC21, H2BC26, H2BC12L, H2BW2, H2BW1, H3-4, H3-5, H4C7, HDAC2, AKT1, AKT2, AKT3, GPR162, IGBP1, GSK3B, ACSBG2, SMARCA4, MYH6

Caption: Illustration of exercise-induced myocardial hypertrophic preconditioning (EHP). After swimming training for 3 weeks, the mice developed physiological myocardial hypertrophy (PMH), which had regressed 1 week after stopping swimming. EHP upregulated the expression of lncRNA Mhrt779 by increasing the trimethylation of histone 3 at a4 promoter of Mhrt779 even after PMH has regressed. By binding to Brg1/Hdac2 in transverse aortic constriction (TAC) mouse heart, Mhrt779 downregulated Brg1 and inhibited the activation of the Hdac2 (histone deacetylase 2)/Akt/glycogen synthase kinase 3β (GSK3β) signaling pathway and consequently attenuated pathological myocardial hypertrophy. Brg1 could bind Hdac2 at Mhrt779 promoter to induce β-myosin heavy chain (β-MHC) and could inhibit Mhrt779 via feedback H3K4me3, histone 3 lysine 4 trimethylation; H3K36me3, histone 3 lysine 36 trimethylation; Smarca4, SWI/SNF–related, matrix-associated, actin-dependent regulator of chromatin, subfamily a, member 4; ↑, promotion or upregulation; and ⊥, inhibition.
Paper: Antihypertrophic Memory After Regression of Exercise-Induced Physiological Myocardial Hypertrophy Is Mediated by the Long Noncoding RNA Mhrt779. Hairuo Lin, et al. Circulation. 2021 Jun 8;143(23):2277-2292. PMC8177494, F8
Pathway figure: Antihypertrophic Memory After Regression of Exercise-Induced Physiological Myocardial Hypertrophy Is Mediated by the Long Noncoding RNA Mhrt779
